Pathway figure: TLR-4 signaling in cancer
Paper: Radiation, Inflammation, and Immune Responses in Cancer. Gabriele Multhoff, et al. Front Oncol. 2012;2:58. PMC3366472, Figure 2
Automatic matches of the figure's words to Homo sapiens gene names (unchecked): HMGB1, CD14, TIRAP, MAL, IRF3, MYD88

Caption: TLR-4 signaling in cancer. The TLR-4/MD-2 receptor complex recognizes and binds exogenous PAMP (e.g., endotoxins such as LPS) as well as endogenous alarmins (HMGB-1, hyaluronan, heat shock proteins). Release of DAMP into the extracellular space is achieved by a number of different mechanisms including (i) leakage from necrotic cells, (ii) increased synthesis and post-translational modification in response to inflammation, and (iii) degradation of inactive precursors into TLR-mimetic degradation products in inflammatory environments (Mencin et al., ). TLR-4 induces two distinct signaling pathways controlled by the TIRAP/MyD88 and TRAM/TRIF pairs of adaptor proteins, which elicit the production of pro-inflammatory cytokines and type I interferons, respectively. The cytosolic adapter molecules mentioned above comprise myeloid differentiation protein 88 (MyD88), Toll/IL-1R resistance domain-containing adapter inducing IFN-β (TRIF), TIR domain-containing adapter protein (TIRAP), and TRIF-related adaptor molecule (TRAM). TIRAP is also termed Mal (MyD88 adaptor-like), TRIF is also known as Toll/IL-1R homology domain-containing adaptor molecule 1 (TICAM-1), whereas TRAM is alternatively entitled TIR-containing protein (TIRP) and TICAM-2, respectively. TLR-4-mediated signal transduction occurs via MyD88-dependent and MyD88-independent (i.e., TRAM/TRIF-dependent) pathways. Both, MyD88-dependent and MyD88-independent pathways induce expression of genes involved in pro-inflammatory and anti-microbial responses (Akira and Takeda, ). In TLR-4 signaling, MyD88 up-regulates inflammatory cytokines via NF-κB activation. Moreover, the MyD88-independent pathway does not only induce inflammatory gene expression in an NF-κB-dependent manner but also up-regulates type I interferon expression via the transcription factor IRF-3. NF-κB activation and subsequent inflammatory cytokine production are mediated by different mechanisms and kinetics in the MyD88-dependent and the MyD88-independent pathway: NF-κB activation in the MyD88-dependent pathway is an early event occurring with fast kinetics whereas NF-κB activation via the MyD88-independent pathway represents a late event occurring with slower kinetics. Unlike TLR-4 signaling in immune cells which has been found to enhance anti-tumor immunity by, e.g., IL-12/IFN-γ up-regulation and promotion of DC maturation and function, TLR-4 signaling in cancer cells increases their tumorigenic capacity under certain circumstances (Oblak and Jerala, ). Noteworthy, HMGB-1 which is released from irradiated tumor cells functions as an endogenous TLR-4 ligand leading to the development of a tumor antigen-specific T cell immunity mediated by an interaction of HMGB-1 with TLR-4 on DC.
